# cathepsin M
KEGG ortholog K09600
Symbol: CTSM
EC: 3.4.22.-

Pathways
* Lysosome (map04142)

Functional classification
* KEGG Orthology (KO) > Brite Hierarchies > Protein families: metabolism > Peptidases and inhibitors
* Peptidases and inhibitors > Cysteine peptidases > Family C1: papain family

Genes in model organisms
* Mus musculus (house mouse): Ctsm
* Rattus norvegicus (rat): Ctsm

References
* Deussing J et al. Identification and characterization of a dense cluster of placenta-specific cysteine peptidase genes and related genes on mouse chromosome 13. Genomics 79:225-40 (2002) doi:10.1006/geno.2002.6696
